2-ethylhexyl 2,3,4,5-tetrabromobenzoate
Rattus norvegicus, Comparative Toxicogenomics Database, MeSH C576261

2-ethylhexyl 2,3,4,5-tetrabromobenzoate results in increased expression of mRNA:
- Acot1, Aig1, Cyp1a1, Cyp1a2, Eci1, Ehhadh, Gsta3, Nqo1, Slc39a4 (PMID 32679240)

2-ethylhexyl 2,3,4,5-tetrabromobenzoate results in decreased expression of mRNA:
- Rdh5 (PMID 32679240)
